FTSJ3: innate immunity interactions
Curated in InnateDB. Organism: Homo sapiens.

GRK5 physically associates with FTSJ3 (physical association). pull down, epithelial cell, breast adenocarcinoma cell line, PMID 22952844